Ortholog: netrin 3
KEGG ortholog K06844
Symbol: NTN3

## Pathways
  Axon guidance (map04360)

## Genes in model organisms
  Homo sapiens (human): NTN3
  Mus musculus (house mouse): Ntn3
  Rattus norvegicus (rat): Ntn3

## References
  Burn TC et al. Generation of a transcriptional map for a 700-kb region surrounding the polycystic kidney disease type 1 (PKD1) and tuberous sclerosis type 2 (TSC2) disease genes on human chromosome 16p3.3. Genome Res 6:525-37 (1996) PMID:8828041
  Jarjour AA et al. Autocrine netrin function inhibits glioma cell motility and promotes focal adhesion formation. PLoS One 6:e25408 (2011) doi:10.1371/journal.pone.0025408
